microRNA: hsa-miR-320e
Species: Homo sapiens
Database: miRTarBase
Content: experimentally tested microRNA to target interactions; genes are those of the organism named

Repressed targets with strong evidence (1):
- WNT2 (Wnt family member 2): Luciferase reporter assay, Western blotting, qRT-PCR (site CCUUCAGCCCAGUUU); PMID 37771642

Weak evidence from CLASH, PMID 23622248 (1):
- ALDH6A1 (aldehyde dehydrogenase 6 family member A1)

Weak evidence from HITS-CLIP, PMID 19536157 (3):
MED7, SGCD, IFT54

Weak evidence from HITS-CLIP, PMID 23313552 (6):
ATP6AP1, CCDC80, DCAF16, MEAF6, SCAMP3, SRCAP

Weak evidence from HITS-CLIP, PMID 23706177 (2):
- ABCA2 (ATP binding cassette subfamily A member 2)
- DUSP19 (dual specificity phosphatase 19)

Weak evidence from HITS-CLIP, PMID 23824327 (4):
ARSB, FBXO17, PABPC1L2A, ZNF70

Weak evidence from HITS-CLIP, PMID 27418678 (1):
ATRX

Weak evidence from PAR-CLIP, HITS-CLIP, PMID 21572407 (2):
MIS18BP1, ULK1

Weak evidence from PAR-CLIP, PMID 20371350 (4):
CCNT1, LRRC8B, MMAB, ZNF746

Weak evidence from PAR-CLIP, PMID 21572407 (1):
ITM2C

Weak evidence from PAR-CLIP, PMID 22012620 (2):
SOX11, NAT10

Weak evidence from PAR-CLIP, PMID 22100165 (3):
- ZNF491 (zinc finger protein 491)
- PDHA1 (pyruvate dehydrogenase E1 subunit alpha 1)
- ACP3 (acid phosphatase 3)

Weak evidence from PAR-CLIP, PMID 22291592 (1):
- DGAT2 (diacylglycerol O-acyltransferase 2)

Weak evidence from PAR-CLIP, PMID 23446348 (5):
QSOX1, HNRNPU, NPM3, NCAPD2, TXNL1

Weak evidence from PAR-CLIP, PMID 23592263 (12):
ARL10, RXRB, PER3, SEMA7A, DDX19A, ZNF607, TRAF1, UBXN7, UBE2F, SERINC1, JMY, ZNF275

Weak evidence from PAR-CLIP, PMID 24398324 (2):
DCTN5, LITAF

Weak evidence from PAR-CLIP, PMID 26701625 (4):
LMNB2 SLCO5A1 NR1H2 TUBB4A

Weak evidence from PAR-CLIP, PMID 27292025 (8):
ALOX5AP, C3, CAPZA1, DAD1, GPALPP1, MRPS23, OLFML2A, ZNF394
